importazole
Mus musculus, Comparative Toxicogenomics Database, MeSH C568452

Importazole results in increased expression of mRNA:
- Aldh1l2, Angptl6, Atf4, Atf6, Cox6a2, Ddit3, Edem1, Gdf15, Hspa9, Lonp1, Nupr1, Rpp14, Trib3 (PMID 28942281)

Effects on cell and tissue processes:
- importazole inhibits the reaction [Oxygen deficiency results in increased negative regulation of ATP biosynthetic process], in Myocytes, Cardiac, Cell Line (PMID 28942281)
